Organism: Homo sapiens
Category: Metabolic

## Proteins
Cytochrome P450 3A4 (CYP3A4, P08684)

## Compounds and other labels in the diagram
Liver

## Summary
Metabolites of Lasmiditan are predicted with biotransformer.

## References
PMID 35536252

Pathway: Lasmiditan Predicted Metabolism Pathway new (PW176079)